A compound

## Properties
* Formula: C4H5NO3R2

## Reactions
* this compound + H2O <=> Aromatic amino acid + Carboxylate (R10621, EC 3.5.1.114)

Name of this compound: N-Acyl-aromatic-L-amino acid
KEGG compound C20735

## Comment
* Generic compound in reaction hierarchy

## Cross-references
* PubChem: 254741203
